Curated chemical-gene interactions, Comparative Toxicogenomics Database
Organism: Homo sapiens

The compound results in decreased activity of protein:
- PLA2G6 (PMID 29642561)

Interactions in context:
- 1-oleoyl-2-acetoyl-sn-glycerol inhibits the reaction [the compound inhibits the reaction [Calcimycin results in increased activity of and results in increased localization of ALOX5 protein]] (PMID 18218859)
- the compound inhibits the reaction [Calcimycin results in increased activity of and results in increased localization of ALOX5 protein] (PMID 18218859)
- the compound inhibits the reaction [NAD inhibits the reaction [3'-O-(4-benzoyl)benzoyladenosine 5'-triphosphate results in increased secretion of IL1B protein]] (PMID 29642561)

Effects on cell and tissue processes:
- the compound promotes the reaction [Oxidopamine results in decreased cellular metabolic process], in Neurons, Cell Line, Tumor (PMID 31247335)

Compound: 6-(bromomethylene)tetrahydro-3-(1-naphthaleneyl)-2H-pyran-2-one (MeSH C068314)
